ENO2 (Homo sapiens): relations recorded in Comparative Toxicogenomics Database
Pathway Commons computed the links between genes from records about chemicals. Many just mean that two genes share a chemical or a treatment in the cited papers.

ENO2 has its expression controlled by BDNF [PMID 29698629]; EGF [PMID 29698629]; FGF2 [PMID 29698629]; IL6; INS [PMID 28628672]; NGF [PMID 29698629]; NOG [PMID 27188386].
ENO2 has its state changed by AGL [PMID 24700805, 24802182]; AHR [PMID 8738555, 24802182]; DEK [PMID 24802182, 28558019]; ESR1 [PMID 24802182, 31520823]; FAM66C [PMID 24802182, 34418280]; FGF21 [PMID 15902306, 24802182]; G3BP1 [PMID 24802182, 35945655]; HNF1B [PMID 24802182, 32623698]; IGF1 [PMID 24802182, 29330302]; INS [PMID 3511099, 7956951, 8725009, 8895337, 9589670, 11162573 and 20 more]; KCND2 [PMID 24802182, 34418280]; LPL [PMID 20628023, 24802182]; MIR23B [PMID 24802182, 34418280]; NAT2 [PMID 24802182]; NR0B2 [PMID 22062806, 24802182]; NR1I2 [PMID 24204015, 24802182, 26616219]; NUPR1 [PMID 16822955, 24802182]; PKM [PMID 22574221, 24802182]; PON2 [PMID 16185677, 24802182]; PPARA [PMID 20404010, 24802182]; PPARG [PMID 24802182, 32623698]; RBP4 [PMID 24802182, 31228551]; RETN [PMID 14671216, 24802182]; RNASEL [PMID 24651439, 24802182]; SGK2 [PMID 24204015, 24802182].
ENO2 has its state changed by SLC2A1 [PMID 21265952, 23615963, 24802182]; SLC5A1 [PMID 23927891, 24802182]; TNF [PMID 7956951, 20943792, 24802182]; YWHAZ [PMID 24802182, 35945655].
ENO2 is affected by 1,10-phenanthroline [PMID 19502547]; 17beta-estradiol [PMID 15159206]; 17beta-hydroxy-17-methylestra-4,9,11-trien-3-one [PMID 17152098]; 3,4-dichloroaniline [PMID 24172598]; 3-isobutyl-1-methyl-7H-xanthine [PMID 28628672, 29698629]; 4,4'-sulfonyldiphenol [PMID 27685785, 28628672, 34186270]; 5-aza-2'-deoxycytidine [PMID 17330099, 23300844]; 5-azacytidine [PMID 20607034]; Acetylglucosamine [PMID 18047607]; Aluminum [PMID 11860913]; Arsenic [PMID 32525701]; BKM120 [PMID 36139627]; Glucose [PMID 24802182]; Lactic Acid [PMID 30851411]; Macrosphelide A; N-nitrosodimethylamine [PMID 17547211]; Nonylphenol [PMID 15159206]; Resveratrol [PMID 15582268]; Selenium [PMID 19244175]; Tungsten carbide [PMID 20105288]; Vitamin E [PMID 19244175]; Yessotoxin [PMID 30679557]; acrylamide [PMID 32763439]; aflatoxin B1 [PMID 27153756]; all-trans-retinoic acid [PMID 16473924].
ENO2 is affected by alpha phellandrene [PMID 25075043]; aristolochic acid A [PMID 33212167]; arsenite(3-) [PMID 22613180]; azaspiracid [PMID 28939011]; azoxystrobin [PMID 33512557]; benzo[a]pyrene [PMID 19449198, 22228805, 27901495, 32234424, 32717239, 35920545]; benzo[a]pyrene diol epoxide I [PMID 20382639]; bisphenol A [PMID 23798566, 25181051, 29275510, 34186270, 37567409]; bleomycin A5 [PMID 21040473]; bortezomib [PMID 20977926]; bucladesine [PMID 29698629]; butanal [PMID 26079696]; cadmium atom [PMID 22613180]; cadmium dichloride [PMID 24527689, 25596134]; caffeine [PMID 35688186]; chloroacetaldehyde [PMID 25596134]; chromium(6+) [PMID 17382205]; cidofovir anhydrous [PMID 25596134]; cisplatin [PMID 23300844, 25596134, 33545341]; clodronic acid [PMID 25596134]; cobalt atom [PMID 20105288]; cobalt dichloride [PMID 19376846, 19502547, 20105288, 22202117]; cobalt(2+) sulfate [PMID 19502547]; cocaine [PMID 12629581, 17075605]; cyclosporin A [PMID 25562108, 25596134, 27989131].
ENO2 is affected by deguelin [PMID 26884827, 33512557]; dexamethasone [PMID 28628672]; diethylstilbestrol [PMID 15159206]; dinophysistoxin 1 [PMID 28939011]; dioxygen [PMID 19502547, 20042640, 24403227, 25596134, 26516004]; diuron [PMID 24172598]; dorsomorphin [PMID 27188386]; doxorubicin [PMID 29385562, 29803840]; entinostat [PMID 22613180]; estriol [PMID 15159206]; estrone [PMID 15159206]; ethanol [PMID 23378141, 28986285]; gallic acid [PMID 34408198]; genistein [PMID 15159206]; ifosfamide [PMID 25596134]; indometacin [PMID 28628672]; ivermectin [PMID 32959892]; leflunomide [PMID 28988120]; methyl methanesulfonate [PMID 23649840]; methylglyoxal [PMID 37431083]; nickel dichloride [PMID 17312168, 21455298]; nickel sulfate [PMID 17382205]; niclosamide [PMID 22576131]; phenylmercury acetate [PMID 26272509, 27188386]; picoxystrobin [PMID 33512557].
ENO2 is affected by potassium chromate [PMID 17382205]; propanal [PMID 26079696]; raloxifene hydrochloride [PMID 14699072]; resorcinol [PMID 22623647]; silicon dioxide [PMID 25351596, 25895662]; sodium arsenite [PMID 19615344]; sotorasib [PMID 36139627]; sunitinib [PMID 31533062]; tebufenpyrad [PMID 33512557]; temozolomide [PMID 31758290]; thapsigargin [PMID 29453283]; thimerosal [PMID 27188386]; torkinib [PMID 30679557]; trametinib [PMID 36139627]; trichostatin A [PMID 24935251, 26272509, 27188386, 28542535]; tunicamycin [PMID 22378314]; urethane [PMID 28818685]; valproic acid [PMID 17292431, 18599177, 23179753, 24383497, 25979313, 26272509 and 2 more]; vandetanib [PMID 16052530]; vorinostat [PMID 17330099, 18769122]; zinc dichloride [PMID 22202117].